benoxaprofen
Homo sapiens, Comparative Toxicogenomics Database, MeSH C011677

Benoxaprofen results in decreased activity of protein:
- CYP1A1, CYP1B1 (PMID 33814510)
- ALOX5 (PMID 2849922)

Benoxaprofen results in increased secretion of protein:
- GUSB (PMID 6737371)

Interactions in context:
- ALB protein results in decreased susceptibility to benoxaprofen (PMID 6699424)
- [benoxaprofen results in decreased activity of ALOX5 protein] which results in decreased chemical synthesis of Leukotriene B4 (PMID 2849922)
- [benoxaprofen results in decreased activity of ALOX5 protein] which results in increased abundance of 15-hydroxy-5,8,11,13-eicosatetraenoic acid (PMID 2849922)
- UGT1A3 affects the susceptibility to benoxaprofen (PMID 17880178)
- UGT1A9 affects the susceptibility to benoxaprofen (PMID 17880178)
- UGT2B7 affects the susceptibility to benoxaprofen (PMID 17880178)
- UGT2B7 protein alternative form results in increased glucuronidation of benoxaprofen (PMID 8423545)

Effects on cell and tissue processes:
- benoxaprofen results in decreased leukocyte chemotaxis, in Neutrophils (PMID 4072830)
- benoxaprofen results in decreased leukocyte chemotaxis, in Leukocytes (PMID 6845886)
- Cysteine inhibits the reaction [benoxaprofen results in decreased leukocyte chemotaxis], in Neutrophils (PMID 4072830)
